# TRIB3-DDIT3 complex

Organism: Homo sapiens
Source: CORUM
Purification: coimmunoprecipitation
Reference: PMID 15775988

Subunits (2):
- DDIT3 (DNA damage inducible transcript 3): DNA damage-inducible transcript 3 protein
- TRIB3 (tribbles pseudokinase 3): Tribbles homolog 3

Functions: regulation of DNA-templated transcription; regulation of RNA biosynthetic process
